Promoting Apoptosis, a Promising Way to Treat Breast Cancer With Natural Products: A Comprehensive Review
Promoting Apoptosis, a Promising Way to Treat Breast Cancer With Natural Products: A Comprehensive Review. Lie Yuan, et al. Front Pharmacol. 2021;12:801662. PMC8836889, F2

Natural products induced apoptosis through FasL-Fas pathway. (1) Fraxetin, (2) gambogenic acid, (3) icariside II, (4) pulveraven A.

Automatic matches of the figure's words to Homo sapiens gene names (unchecked): FAS, FADD, BID
Automatic matches of the figure's words to Mus musculus gene names (unchecked): oh, pogo, Fasl, Fas, Fadd, Bid
